Pathway: hydrogen sulfide biosynthesis
Organism: Enterobacter sp. (strain 638)

Class: Sulfur metabolism

Sub-pathway: sulfite from sulfate
Step 1 of 3: Sulfate adenylyltransferase subunit 2, gene cysD (Ent638_3223), UniProt A4WDV7, EC 2.7.7.4
  sulfate + ATP + H(+) = adenosine 5'-phosphosulfate + diphosphate [RHEA:18133]
  Function: With CysN forms the ATP sulfurylase (ATPS) that catalyzes the adenylation of sulfate producing adenosine 5'-phosphosulfate (APS) and diphosphate, the first enzymatic step in sulfur assimilation pathway. APS synthesis involves the formation of a high-energy phosphoric-sulfuric acid anhydride bond driven by GTP hydrolysis by CysN coupled to ATP hydrolysis by CysD.
  Evidence for the pathway: by sequence model
Step 2 of 3: Adenylyl-sulfate kinase, gene cysC (Ent638_3221), UniProt A4WDV5, EC 2.7.1.25
  adenosine 5'-phosphosulfate + ATP = 3'-phosphoadenylyl sulfate + ADP + H(+) [RHEA:24152]
  Evidence for the pathway: by sequence model
Step 3 of 3: Phosphoadenosine 5'-phosphosulfate reductase, gene cysH (Ent638_3225), UniProt A4WDV9, EC 1.8.4.8
  [thioredoxin]-disulfide + sulfite + adenosine 3',5'-bisphosphate + 2 H(+) = [thioredoxin]-dithiol + 3'-phosphoadenylyl sulfate [RHEA:11724]
  Location: Cytoplasm
  Evidence for the pathway: by sequence model

Sub-pathway: hydrogen sulfide from sulfite (NADPH route)
Step 1 of 1: Sulfite reductase [NADPH] hemoprotein beta-component, gene cysI (Ent638_3226), UniProt A4WDW0, EC 1.8.1.2
  hydrogen sulfide + 3 NADP(+) + 3 H2O = sulfite + 3 NADPH + 4 H(+) [RHEA:13801]
  Cofactors: siroheme, [4Fe-4S] cluster
  Evidence for the pathway: by sequence model
Step 1 of 1: Sulfite reductase [NADPH] flavoprotein alpha-component, gene cysJ (Ent638_3227), UniProt A4WDW1, EC 1.8.1.2
  hydrogen sulfide + 3 NADP(+) + 3 H2O = sulfite + 3 NADPH + 4 H(+) [RHEA:13801]
  Cofactors: FAD, FMN
  Function: Component of the sulfite reductase complex that catalyzes the 6-electron reduction of sulfite to sulfide. This is one of several activities required for the biosynthesis of L-cysteine from sulfate. The flavoprotein component catalyzes the electron flow from NADPH -> FAD -> FMN to the hemoprotein component.
  Evidence for the pathway: by sequence model
